Caption: Anti-oxidant machinery scavenges cellular reactive oxygen species (ROS) through two pathways in plants. One is the enzymatic pathway and the other is a non-enzymatic pathway. Several enzymes convert ROS to non-harmful substances via enzymatic pathways in plant cells, while in the non-enzymatic pathway, other substances convert ROS to non-harmful substances.
Paper: Insights into Drought Stress Signaling in Plants and the Molecular Genetic Basis of Cotton Drought Tolerance. Tahir Mahmood, et al. Cells. 2020 Jan;9(1):105. PMC7016789, Figure 4
Pathway figure: Anti-oxidant machinery scavenges cellular reactive oxygen species (ROS) through two pathways in plants
